Llgl1: innate immunity interactions
Curated in InnateDB. Organism: Mus musculus.

- Complex of 3 interactors (physical association). anti bait coimmunoprecipitation, brain, PMID 12629547
- Complex of 3 interactors (physical association). anti bait coimmunoprecipitation, epithelial cell, PMID 12725730
- Complex of 5 interactors (physical association). anti bait coimmunoprecipitation, epithelial cell, PMID 12725730
- Phosphorylation of Llgl1 by Prkci (phosphorylation reaction; Prkci as enzyme, Llgl1 as enzyme target). protein kinase assay, embryonic kidney cell line, PMID 12629547
- Phosphorylation of Llgl1 by Prkcz (phosphorylation reaction; Prkcz as enzyme, Llgl1 as enzyme target). protein kinase assay, embryonic kidney cell line, PMID 12629547